Dicloxacillin Predicted Metabolism Pathway (SMP0174524, PW176199)

Organism: Homo sapiens
Category: Metabolite Pathway / Metabolic

Summary
Metabolites of Dicloxacillin are predicted with biotransformer.

Proteins
Cytochrome P450 3A4 (CYP3A4, P08684)

Compounds and other labels in the diagram
Dicloxacillin; Liver

References
PMID 35536252, PMID 11181494, PMID 3460094, PMID 3267210